Caption: Sterols biosynthetic pathways among different organisms, animal (brown), plant (green), fungi (yellow), and microalgae (orange). Adapted from (Lu et al., 2014), DXP: 1-deoxy-D-xylulose-5-phosphate, MEP: 2-C-methyl-D-erythritol 4-phosphate, IPP: isopentenyl pyrophosphate, MVA: mevalonate, HMG-CoA: 3-hydroxy-3-methylglutaryl coenzyme A, Acetyl-CoA: acetyl coenzyme A
Paper: Exploiting microalgal diversity for sterol production. Omnia H. Abdelkarim, et al. Front Plant Sci. 2025;16(NA). PMC12256458, F3
Pathway figure: Sterols biosynthetic pathways among different organisms, animal (brown), plant (green), fungi (yellow), and microalgae (orange)
